EC 3.1.1.79: hormone-sensitive lipase (BRENDA) (part 1 of 4)
MetaCyc pathways: monoacylglycerol metabolism (yeast); triacylglycerol degradation
BRENDA pathways: lipid metabolism
KEGG pathways: Glycerolipid metabolism

Protein in Homo sapiens: studied in [Yeaman 2004, Remaury 1995, Mairal 2002, Ben Ali 2004, Holm 1989, Osterlund 2001, Raclot 2001, O'Neill 2004, Roepstorff 2004, Roepstorff 2006, Aboulaich 2006, Palin 2007, Helge 2006, Smith 2007, Jocken 2008, Minkkilä 2009, Rodriguez 2010, Tanigawa 2012, Ogiyama 2017a, Ogiyama 2017b]; recombinant [Chahinian 2005, De Jong 2004, Ben Ali 2005, Claus 2005]; LIPE (Q05469) [Ryden 2007, Krintel 2008, Whytock 2018]; LIPE (Q05469) (nine women and eight men, moderately trained) [Fernandez 2008]
Natural substrates and products in Homo sapiens: hormone-sensitive lipase may be the rate-limiting enzyme controlling the cellular catabolism of diacylglycerol in adipose tissue and that of cholesteryl esters in macrophage foam cells and steroidogenic tissues releasing the cholesterol required for adrenal steroidogenesis [Ben Ali 2005]; the enzyme is involved in the hormone regulated release of fatty acids and glycerol from adipocyte lipid stores [Claus 2005]; the enzyme catalyses the hydrolysis of myocellular triacylglycerol, which is a potential energy source diuring exercise [Roepstorff 2004]; the enzyme a substrate preference for the diacylglycerols originating from triacylglycerols. The ee% of 1,2-sn-diolein over 2,3-sn-diolein increases with the level of hydrolysis indicated that HSL has a preference for 2,3-sn-diolein as a substrate and therefore a stereopreference for the sn-3 position of dioleoylglycerol. The ee% of 1,2-sn-diolein reaches a maximum value of 36% at 42% hydrolysis [Rodriguez 2010]
Substrates and products in Homo sapiens: triacylglycerol + H2O -> diacylglycerol + a carboxylate [Yeaman 2004]; 1,2-dioleoyl-sn-glycerol + H2O -> 2-oleylglycerol + oleate [Remaury 1995, Holm 1989, Osterlund 2001]; cholesteryl oleate + H2O -> cholesterol + oleate [Remaury 1995, Osterlund 2001, Ben Ali 2005]; diacylglycerol + H2O -> monoacylglycerol + a carboxylate [Mairal 2002]; dioleoyl glycerol + H2O -> monooleoylglycerol + oleate (21% of activity with vinylbutyrate) [Ben Ali 2004]; olive oil + H2O -> ? (3% of activity with vinylbutyrate) [Ben Ali 2004]; tributanoyl glycerol + H2O -> dibutanoylglycerol + butanoate (8% of activity with vinylbutyrate) [Ben Ali 2004]; trioctanoyl glycerol + H2O -> dioctanoylglycerol + octanoate (3% of activity with vinylbutyrate) [Ben Ali 2004]; tripropionyl glycerol + H2O -> dipropionylglycerol + propionate (4% of activity with vinylbutyrate) [Ben Ali 2004]; vinyl acetate + H2O -> vinyl alcohol + acetate (67% of activity with vinylbutyrate) [Ben Ali 2004]; vinyl butyrate + H2O -> vinyl alcohol + butanoate [Ben Ali 2004]; vinyl laurate + H2O -> vinyl alcohol + laurate (15% of activity with vinylbutyrate) [Ben Ali 2004]; vinyl propionate + H2O -> vinyl alcohol + propionate (50% of activity with vinylbutyrate) [Ben Ali 2004]; p-nitrophenyl butyrate + H2O -> p-nitrophenol + butanoate [Osterlund 2001, Chahinian 2005, Krintel 2008]; tributanoylglycerol + H2O -> dibutanoylglycerol + butanoate [Osterlund 2001]; lipid emulsion + H2O -> fatty acids (recombinant HSL, the release of fatty acids is only slightly affected by their degree of unsaturation; product: fatty acids ranging in chain length from 12 to 24 carbon atoms and in unsaturation from 0 to 6 double bonds) [Raclot 2001]; tributyrin + H2O -> dibutanoylglycerol + butanoate [Chahinian 2005]; trioctanoin + H2O -> dioctanoylglycerol + octanoate [Chahinian 2005]; tripropionin + H2O -> dipropanoylglycerol + propanoate [Chahinian 2005]; vinyl acetate + H2O -> acetate + ethylenol [Chahinian 2005]; vinyl butyrate + H2O -> butanoate + ethylenol [Chahinian 2005]; vinyl laurate + H2O -> laurate + ethylenol [Chahinian 2005]; vinyl propionate + H2O -> propanoate + ethylenol [Chahinian 2005]; trioleoylglycerol + H2O -> dioleoylglycerol + oleate [De Jong 2004]; 1,2-dioleoyl-sn-glycerol + H2O -> ? [Krintel 2008]; cholesteryl oleate + H2O -> ? [Krintel 2008]; trioleoylglycerol + H2O -> ? [Krintel 2008]; rac 1,2(2,3)-sn diolein + H2O -> ? [Rodriguez 2010]
Inhibitors (-) in Homo sapiens: diisopropyl fluorophosphate (serine hydrolase, active-site at position 424) [Yeaman 2004]; diethyl-p-nitrophenyl phosphate (0.1 mM, 94% inhibition) [Remaury 1995]; HgCl2 (0.1 mM, 93% inhibition) [Remaury 1995]; NaF (100 mM, 67% inhibition) [Remaury 1995]; Diethyl p-nitrophenyl phosphate (100fold molar excess, complete inactivation after 15 min) [Ben Ali 2004]; phenylmethylsulfonyl fluoride (100fold molar excess, complete inactivation after 15 min) [Ben Ali 2004]; diisopropyl fluorophosphate (0.1 mM, 92% inhibition) [Holm 1989]; Hg2+ (0.1 mM, 91% inhibition) [Holm 1989]; NaF (0.1 mM, 91% inhibition) [Holm 1989]; (3,4-dihydro-1H-isoquinolin-2-yl)-carbamic acid 4-tert-butoxycarbonylamino-phenyl ester (IC50: 3 nM) [De Jong 2004]; 2-methoxyphenyl 3,4-dihydroisoquinolin-2(1H)-ylcarbamate (IC50: 6400 nM) [De Jong 2004]; 4-(acetylamino)phenyl morpholin-4-ylcarbamate [De Jong 2004]; 4-(butyrylamino)phenyl morpholin-4-ylcarbamate (IC50: 3200 nM) [De Jong 2004]; 4-benzoylphenyl 3,4-dihydroisoquinolin-2(1H)-ylcarbamate [De Jong 2004]; 4-benzylphenyl 3,4-dihydroisoquinolin-2(1H)-ylcarbamate (IC50: 97 nM) [De Jong 2004]; 4-chlorophenyl (1-methyl-3,4-dihydroisoquinolin-2(1H)-yl)carbamate (IC50: 32 nM) [De Jong 2004]; 4-chlorophenyl (3-methyl-3,4-dihydroisoquinolin-2(1H)-yl)carbamate (IC50: 35 nM) [De Jong 2004]; 4-chlorophenyl 2,2-bis(2-ethoxyethyl)hydrazinecarboxylate (IC50: 184 nM) [De Jong 2004]; 4-chlorophenyl 2,2-dipentylhydrazinecarboxylate (IC50: 50 nM) [De Jong 2004]; 4-chlorophenyl 3,4-dihydroisoquinolin-2(1H)-ylcarbamate (IC50: 19 nM) [De Jong 2004]; 4-methoxyphenyl 3,4-dihydroisoquinolin-2(1H)-ylcarbamate (IC50: 360 nM) [De Jong 2004]; 4-[(2,2-dimethylpropanoyl)amino]phenyl morpholin-4-ylcarbamate (IC50: 47 nM) [De Jong 2004]; 4-[(cyclohexylcarbonyl)amino]phenyl morpholin-4-ylcarbamate (IC50: 10 nM) [De Jong 2004]; benzyl (4-[[(morpholin-4-ylamino)carbonyl]oxy]phenyl)acetate (IC50: 5 nM) [De Jong 2004]; ethyl (4-[[(morpholin-4-ylamino)carbonyl]oxy]phenyl)acetate (IC50: 138 nM) [De Jong 2004]; methyl 4-[[(3,4-dihydroisoquinolin-2(1H)-ylamino)carbonyl]oxy]benzoate (IC50: 9952 nM) [De Jong 2004]; morpholin-4-yl-carbamic acid 4-[(4-tert-butyl-cyclohexanecarbonyl)-amino]-phenyl ester (IC50: 1 nM) [De Jong 2004]; N',N'-bis-(2-butylamino-ethyl)-hydrazinecarboxylic acid 4-chloro-phenyl ester (IC50: 24 nM) [De Jong 2004]; N',N'-bis-[2-(ethyl-methyl-amino)-ethyl]-hydrazinecarboxylic acid 4-chloro-phenyl ester (IC50: 515 nM) [De Jong 2004]; phenyl 3,4-dihydroisoquinolin-2(1H)-ylcarbamate (IC50: 205 nM) [De Jong 2004]
Inhibitors (-) in Homo sapiens: hormone-sensitive lipase is knocked down by RNA interference or selectively inhibited [Ryden 2007]; (S)-4-isopropyl-3-methyl-2-[3-methylpiperidine-1-carbonyl]isoxazol-5[2H]-one [Minkkilä 2009]; 3-(3,5-dichlorophenyl)-N,N-dimethyl-5-(methylsulfanyl)-1H-1,2,4-triazole-1-carboxamide [Minkkilä 2009]; 3-(3-chloro-5-(trifluoromethyl)pyridin-2-yl)-5-ethoxy-1,3,4-oxadiazol-2(3H)-one [Minkkilä 2009]; 3-(4-chlorophenyl)-N,N-dimethyl-5-(methylsulfanyl)-1H-1,2,4-triazole-1-carboxamide [Minkkilä 2009]; 4-isopropyl-3-methyl-2-[piperidine-1-carbonyl]isoxazol-5[2H]-one [Minkkilä 2009]; benzyl (4-(5-methoxy-2-oxo-1,3,4-oxadiazol-3(2H)-yl)-2-methylphenyl)carbamate [Minkkilä 2009]; (5-chloro-2-[([6-[4-(trifluoromethyl)phenoxy]pyridin-3-yl]carbonyl)amino]phenyl)boronic acid (potent HSL inhibitor with a significantly reduced bioactivation potential. Oral administration of compound exhibit an antilipolytic effect on rats at 3 mg/kg) [Ogiyama 2017a]; (5-fluoro-2-[([6-[4-(trifluoromethyl)phenoxy]pyridin-3-yl]carbonyl)amino]phenyl)boronic acid (potent inhibitor, in vitro and in cell with high selectivity for cholinesterases AChE and BuChE. The compound exhibits antilipolytic effect in rats at 1 mg/kg p.o. and does not show bioactivation) [Ogiyama 2017b]
IC50 in Homo sapiens: 0.000001 mM for morpholin-4-yl-carbamic acid 4-[(4-tert-butyl-cyclohexanecarbonyl)-amino]-phenyl ester (IC50: 1 nM) [De Jong 2004]; 0.000003 mM for (3,4-dihydro-1H-isoquinolin-2-yl)-carbamic acid 4-tert-butoxycarbonylamino-phenyl ester (IC50: 3 nM) [De Jong 2004]; 0.000005 mM for benzyl (4-[[(morpholin-4-ylamino)carbonyl]oxy]phenyl)acetate (IC50: 5 nM) [De Jong 2004]; 0.00001 mM for 4-[(cyclohexylcarbonyl)amino]phenyl morpholin-4-ylcarbamate (IC50: 10 nM) [De Jong 2004]; 0.000019 mM for 4-chlorophenyl 3,4-dihydroisoquinolin-2(1H)-ylcarbamate (IC50: 19 nM) [De Jong 2004]; 0.000024 mM for N',N'-bis-(2-butylamino-ethyl)-hydrazinecarboxylic acid 4-chloro-phenyl ester (IC50: 24 nM) [De Jong 2004]; 0.000032 mM for 4-chlorophenyl (1-methyl-3,4-dihydroisoquinolin-2(1H)-yl)carbamate (IC50: 32 nM) [De Jong 2004]; 0.000035 mM for 4-chlorophenyl (3-methyl-3,4-dihydroisoquinolin-2(1H)-yl)carbamate (IC50: 35 nM) [De Jong 2004]; 0.000047 mM for 4-[(2,2-dimethylpropanoyl)amino]phenyl morpholin-4-ylcarbamate (IC50: 47 nM) [De Jong 2004]; 0.00005 mM for 4-chlorophenyl 2,2-dipentylhydrazinecarboxylate (IC50: 50 nM) [De Jong 2004]; 0.000097 mM for 4-benzylphenyl 3,4-dihydroisoquinolin-2(1H)-ylcarbamate (IC50: 97 nM) [De Jong 2004]; 0.000138 mM for ethyl (4-[[(morpholin-4-ylamino)carbonyl]oxy]phenyl)acetate (IC50: 138 nM) [De Jong 2004]; 0.000184 mM for 4-chlorophenyl 2,2-bis(2-ethoxyethyl)hydrazinecarboxylate (IC50: 184 nM) [De Jong 2004]; 0.000205 mM for phenyl 3,4-dihydroisoquinolin-2(1H)-ylcarbamate (IC50: 205 nM) [De Jong 2004]; 0.00036 mM for 4-methoxyphenyl 3,4-dihydroisoquinolin-2(1H)-ylcarbamate (IC50: 360 nM) [De Jong 2004]; 0.000515 mM for N',N'-bis-[2-(ethyl-methyl-amino)-ethyl]-hydrazinecarboxylic acid 4-chloro-phenyl ester (IC50: 515 nM) [De Jong 2004]; 0.0032 mM for 4-(butyrylamino)phenyl morpholin-4-ylcarbamate (IC50: 3200 nM) [De Jong 2004]; 0.0064 mM for 2-methoxyphenyl 3,4-dihydroisoquinolin-2(1H)-ylcarbamate (IC50: 6400 nM) [De Jong 2004]; 0.009952 mM for methyl 4-[[(3,4-dihydroisoquinolin-2(1H)-ylamino)carbonyl]oxy]benzoate (IC50: 9952 nM) [De Jong 2004]; 0.000005 mM for (S)-4-isopropyl-3-methyl-2-[3-methylpiperidine-1-carbonyl]isoxazol-5[2H]-one [Minkkilä 2009]; 0.000008 mM for 3-(4-chlorophenyl)-N,N-dimethyl-5-(methylsulfanyl)-1H-1,2,4-triazole-1-carboxamide [Minkkilä 2009]; 0.000002 mM for (5-chloro-2-[([6-[4-(trifluoromethyl)phenoxy]pyridin-3-yl]carbonyl)amino]phenyl)boronic acid (pH 7.3, 37°C) [Ogiyama 2017a]; 0.000068 mM for (5-fluoro-2-[([6-[4-(trifluoromethyl)phenoxy]pyridin-3-yl]carbonyl)amino]phenyl)boronic acid (pH 7.3, 37°C) [Ogiyama 2017b]
KM in Homo sapiens: 0.4 mM for tributanoyl glycerol (37°C, pH 8.0) [Ben Ali 2004]; 10 mM for vinyl butyrate (37°C, pH 8.0) [Ben Ali 2004]; 15 mM for tripropionyl glycerol (37°C, pH 8.0) [Ben Ali 2004]; 70 mM for vinyl propionate (37°C, pH 8.0) [Ben Ali 2004]; 170 mM for vinyl acetate (37°C, pH 8.0) [Ben Ali 2004]; 0.4 mM for tributyrin [Chahinian 2005]; 4 mM for vinyl laurate [Chahinian 2005]; 15 mM for tripropionin [Chahinian 2005]; 25 mM for vinyl butyrate [Chahinian 2005]; 75 mM for vinyl propionate [Chahinian 2005]; 315 mM for vinyl acetate [Chahinian 2005]
kcat in Homo sapiens: 6 s-1 for trioctanoin [Chahinian 2005]; 7 s-1 for tripropionin [Chahinian 2005]; 18 s-1 for tributyrin [Chahinian 2005]; 170 s-1 for vinyl acetate [Chahinian 2005]; 190 s-1 for p-nitrophenyl butyrate [Chahinian 2005]; 375 s-1 for vinyl laurate [Chahinian 2005]; 625 s-1 for vinyl butyrate [Chahinian 2005]; 800 s-1 for vinyl propionate [Chahinian 2005]
Specific activity in Homo sapiens: 143 µmol/min/mg (hydrolysis of vinyl butyrate) [Ben Ali 2004]; 100 µmol/min/mg [Osterlund 2001]; 18 µmol/min/mg [Ben Ali 2005]; 0.00059 µmol/min/mg (women) [Fernandez 2008]; 0.00062 µmol/min/mg (men) [Fernandez 2008]; 1.2 µmol/min/mg (specific activity of the purified wild type enzyme against trioleoylglycerol) [Krintel 2008]; 2.3 µmol/min/mg (specific activity of the purified wild type enzyme against cholesteryl oleate) [Krintel 2008]; 23 µmol/min/mg (specific activity of the purified wild type enzyme against 1,2-dioleoyl-sn-glycerol) [Krintel 2008]; 50 µmol/min/mg (specific activity of the purified wild type enzyme against p-nitrophenylbutyrate) [Krintel 2008]
Function in Homo sapiens: physiological function (hormone-sensitive lipase contributes importantly to the mobilization of fatty acids in adipocytes and shows a substrate preference for the diacylglycerols originating from triacylglycerols) [Rodriguez 2010]; malfunction (enzyme expression is abolished in the slit-skin smear specimens from patients with lepromatous and borderline leprosy caused by Mycobacterium leprae, which suppresses lipid degradation through inhibition of enzyme expression) [Tanigawa 2012]; physiological function (key enzyme in fatty acid mobilization and lipolysis) [Tanigawa 2012]; physiological function (in human skeletal muscle in vivo HSL preferentially redistributes to peripilin PLIN5-associated lipid droplets with moderate-intensity exercise) [Whytock 2018]
Expression in Homo sapiens: down-regulated (infection by live Mycobacterium leprae significantly suppresses the enzyme expression levels. This suppression is not observed with dead Mycobacterium leprae or latex bead controls) [Tanigawa 2012]
Localisation in Homo sapiens: cytoplasm [Mairal 2002]; cytosol [Ben Ali 2004]; lipid particle [Ben Ali 2004]; caveola (containing hormone-sensitive lipase. In response to insulin the enzyme is translocated to the cytosol) [Aboulaich 2006]
Source tissue in Homo sapiens: HT-29 cell [Remaury 1995]; testis [Mairal 2002, Osterlund 2001]; adipose tissue [Ben Ali 2004, Holm 1989, Osterlund 2001]; skeletal muscle enzyme activity increases early in exercise and remains elevated for the duration of the exercise [O'Neill 2004]; skeletal muscle [Roepstorff 2004, Fernandez 2008, Jocken 2008, Whytock 2018]; skeletal muscle (muscle hormone-sensitive lipase mRNA (80%) and protein content (50%) are higher in women than in men. Total activity increases during exercise (47%) but does not differ between sexes. Accordingly, hormone-sensitive lipase specific activity (HSL activity per HSL protein content) increased during exercise (62%) and is higher in men than in women) [Roepstorff 2006]; adipocyte (women with polycystic ovary syndrome or obesity have significantly decreased expression of hormone-sensitive lipase. Knock down of hormone-sensitive lipase by RNAi reduces basal and catecholamine-induced lipolysis. Treatment of mesenchymal stem cells with a selective inhibitor of hormone-sensitive lipase during and/or after differentiation in adipocytes reduces basal lipolysis by 50%) [Ryden 2007]; adipocyte [Aboulaich 2006, Rodriguez 2010]; adipocyte (dydrogesterone and norethisterone regulate expression of hormone-sensitive lipase in human subcutaneous abdominal adipocytes) [Palin 2007]; muscle activity is similar in untrained and trained skeletal muscles both before and after prolonged exercise [Helge 2006]; C8PA cell (HEK-293 fibroblasts stably expressing fatty acid transport protein 1) [Smith 2007]; macrophage [Tanigawa 2012]; THP-1 cell [Tanigawa 2012]
Post-translational modification in Homo sapiens: phosphoprotein [Yeaman 2004, Holm 1989, Osterlund 2001]; phosphoprotein (phosphorylation of HSL leads to its translocation from the cytoplasm to the lipid droplet) [Ben Ali 2004]; phosphoprotein (5'AMP-activated protein kinase phosphorylates hormone-sensitive lipase on Ser565 in human skeletal muscle during exercise with reduced muscle glycogen. Ser565 phosphorylation by 5'AMP-activated protein kinase during exercise has no effect on activity of hormone-sensitive lipase) [Roepstorff 2004]; phosphoprotein (the ligand-bound form of AFABP/aP2 interacts with the activated, phosphorylated hormone-sensitive lipase. The association is likely to be regulatory, either delivering fatty acids to inhibit hormone-sensitive lipase (facilitating feedback inhibition) or affecting multicomponent complex formation on the droplet surface) [Smith 2007]
Variants in Homo sapiens: S552A/S554A (variant AVA-SS, no effect on the activity) [Krintel 2008]; S552E/S554E (variant AVA-AA, decreasing activity of human HSL against trioleoylglycerol, 1,2-dioleoyl-sn-glycerol and cholesteryl oleate substrates by 67%, 63% and 60%, respectively. The activity against p-nitrophenylbutyrate also decreases, but only by 30% compared to wild type HSL) [Krintel 2008]; S554A (variant SVA-SS, resulted in a slight decrease in lipolytic activity) [Krintel 2008]; S554E (variant SVE-SS, resulted in similar to wild type activity) [Krintel 2008]
Subunits in Homo sapiens: x * 88000, SDS-PAGE [Yeaman 2004]; x * 84032, deduced from nucleotide sequence [Yeaman 2004, Osterlund 2001]; dimer (2 * 84000, SDS-PAGE, recombinant HSL) [Ben Ali 2004]; x * 88200, SDS-PAGE, immunoblot [Holm 1989]; x * 116000, SDS-PAGE, testis HSL [Osterlund 2001]
Molecular weight in Homo sapiens: 84032 Da (x * 84032, deduced from nucleotide sequence) [Yeaman 2004, Osterlund 2001]; 88000 Da (x * 88000, SDS-PAGE) [Yeaman 2004]; 84000 Da (2 * 84000, SDS-PAGE, recombinant HSL) [Ben Ali 2004]; 88200 Da (x * 88200, SDS-PAGE, immunoblot) [Holm 1989]; 116000 Da (x * 116000, SDS-PAGE, testis HSL) [Osterlund 2001]; 84000 Da (Western blot) [Fernandez 2008]
pH optimum in Homo sapiens: 8 (assay at) [Rodriguez 2010]
Temperature optimum in Homo sapiens: 37 °C (assay at) [Rodriguez 2010]
Cloning in Homo sapiens: cloning of cDNA [Mairal 2002]; expression Sf9 insect cells [Ben Ali 2004]; five C-terminally His-tagged human HSL variants are successfully cloned and expressed in Sf9 insect cells using the baculovirus/insect cell expression system [Krintel 2008]; human HSL is expressed from baculovirus-infected insect cells [Rodriguez 2010]; expression in Sf9 cell [Ogiyama 2017a]
Purification in Homo sapiens: partially purified, Q-Sepharose FF [Remaury 1995]; recombinant HSL [Ben Ali 2004]; anion exchange chromatography followed by nickel affinity chromatography and dialysis [Krintel 2008]; recombinant human HSL from baculovirus-infected insect cells [Rodriguez 2010]
Application in Homo sapiens: medicine (inhibition of hormone-sensitive lipase may improve insulin sensitivity and blood glucose handling in type 2 diabetes. The utility of enzyme inhibition in diabetes treatment will depend on the presence or absence of adverse effects of inhibition in tissues beyond the adipocyte) [Claus 2005]; diagnostics (monitoring of enzyme mRNA levels in slit-skin smear specimens from patients with lepromatous and borderline leprosy may be a useful indicator of patient prognosis) [Tanigawa 2012]
Names used in Homo sapiens: HSL [Yeaman 2004, Ben Ali 2004, Osterlund 2001, Raclot 2001, Krintel 2008, Minkkilä 2009, Rodriguez 2010, Tanigawa 2012]; hormone-sensitive lipase [Fernandez 2008, Jocken 2008, Krintel 2008]; HSL protein [Jocken 2008]

Protein in Rattus norvegicus: studied in [Yeaman 2004, Langfort 1998, Holm 1987, Langfort 1999, Pease 1999, Shen 1998, Shen 2000, Holm 1989, Small 1991, Osterlund 2001, Holm 1991, Fredrikson 1983, Raclot 2001, Awad 1986, Holm 1994, Martin-Hidalgo 2005, Donsmark 2004, Langfort 2010, Vasilieva 2015]; recombinant [Wang 2005]; Q6T861 [Lindvall 2004]; Lipe (P15304) [Lobo 2009]; male Wistar rats [Ogasawara 2010]
Natural substrates and products in Rattus norvegicus: cholesteryl oleate + H2O -> cholesterol + oleate [Shen 2000]; diacylglycerol + H2O -> monoacylglycerol + a carboxylate [Osterlund 2001]; monoacylglycerol + H2O -> glycerol + a carboxylate [Osterlund 2001]; triacylglycerol + H2O -> diacylglycerol + a carboxylate [Osterlund 2001]; 1,2-dioleoylglycerol + H2O -> 2-oleoylglycerol + oleate (product: mayor end product of trioleoylglycerol and 1,2-dioleoylglycerol hydrolysis) [Fredrikson 1983]; 1-monooleoylglycerol + H2O -> glycerol + oleate (3times higher activity than with 2-oleoylglycerol) [Fredrikson 1983]; 2-monooleoylglycerol + H2O -> glycerol + oleate [Fredrikson 1983]; trioleoylglycerol + H2O -> 1,2-dioleoylglycerol + oleate [Fredrikson 1983]; rate-limiting enzyme in lipolysis [Wang 2005]; key enzyme in fatty acid mobilization [Lindvall 2004]; expressed at a higher level in oxidative fibres than in glycolytic fibres. The two physiological stimuli adrenaline and contraction increase enzyme activity in muscle, and the effects are partially additive. Adrenaline acts via beta-adrenergic activation of cAMP-dependent protein kinase, while the effect of contractions is mediated by protein kinase C, at least partly via the extracellular signal-regulated kinase pathway. Endurance training diminishes the sensitivity of muscle hormone-sensitive lipase to adrenaline but increases the contraction-mediated activation [Donsmark 2004]
Substrates and products in Rattus norvegicus: triacylglycerol + H2O -> diacylglycerol + a carboxylate [Yeaman 2004, Pease 1999, Holm 1994]; 1,2-dioleoyl-sn-glycerol + H2O -> 2-oleylglycerol + oleate [Langfort 1998, Holm 1987, Langfort 1999, Holm 1989, Small 1991, Osterlund 2001, Holm 1991]; trioleoylglycerol + H2O -> dioleoylglycerol + oleate [Langfort 1998]; triolein + H2O -> dioleoylglycerol + oleate [Langfort 1999, Vasilieva 2015]; cholesteryl oleate + H2O -> cholesterol + oleate (approx. 55% of activity with dioleoylglcerol) [Shen 1998]; dioleoylglycerol + H2O -> monooleoylglycerol + oleate [Shen 1998]; trioleoylglycerol + H2O -> dioleoylglycerol + oleate (approx. 16% of activity with dioleoylglcerol) [Shen 1998]; cholesterol oleate + H2O -> cholesterol + oleate [Small 1991]; cholesteryl oleate + H2O -> cholesterol + oleate [Osterlund 2001]; p-nitrophenyl butyrate + H2O -> p-nitrophenol + butanoate [Osterlund 2001, Wang 2005]; lipid emulsion + H2O -> fatty acids (recombinant HSL, the release of fatty acids is only slightly affected by their degree of unsaturation; product: fatty acids ranging in chain length from 12 to 24 carbon atoms and in unsaturation from 0 to 6 double bonds) [Raclot 2001]; trioleoylglycerol + H2O -> dioleoylglycerol + oleate (the type of dietary fat has no effect on kinetic properties of hormone-sensitive lipase) [Awad 1986]; 4-nitrophenyl oleate + H2O -> 4-nitrophenol + oleate [Wang 2005]; cholesteryl oleate + H2O -> cholesterol + oleic acid [Wang 2005]; 1,2-dioleoyl-sn-glycerol + H2O -> ? [Martin-Hidalgo 2005]; 1,2-dioleoyl-sn-glycerol + H2O -> 2-oleoylglycerol + oleate [Langfort 2010]; triolein + H2O -> diolein + oleate [Langfort 2010, Ogasawara 2010]
Activators (+) in Rattus norvegicus: activity in incubated soleus muscle increases in response to adrenaline [Langfort 1999]; testosterone left ventricle HSL activity against triglycerides is significantly elevated in intact rats supplemented with testosterone, testosterone replacement fully reverses this effect [Langfort 2010]
Inhibitors (-) in Rattus norvegicus: diisopropyl fluorophosphate (serine hydrolase with the active-site serine at position 423) [Yeaman 2004]; diisopropyl fluorophosphate (0.1 mM, 98% inhibition) [Holm 1989]; Hg2+ (0.1 mM, complete inhibition) [Holm 1989]; NaF (0.1 mM, 90% inhibition) [Holm 1989]; diisopropylfluorophosphate (0.1 mM, 98% inhibition) [Holm 1991]; Hg2+ (0.1 mM, 96% inhibition) [Holm 1991]; cis-cyclipostin R [Vasilieva 2015]; methyl 2-(hexadecyloxy)-4-methyl-6,7-dihydro-1,3,2-dioxaphosphepine-5-carboxylate 2-oxide [Vasilieva 2015]; trans-cyclipostin P (irreversible) [Vasilieva 2015]
Ki in Rattus norvegicus: 0.000004 mM for trans-cyclipostin P (pH 7.4, 37°C) [Vasilieva 2015]
IC50 in Rattus norvegicus: 0.000025 mM for trans-cyclipostin P (pH 7.4, 37°C) [Vasilieva 2015]; 0.00006 mM for methyl 2-(hexadecyloxy)-4-methyl-6,7-dihydro-1,3,2-dioxaphosphepine-5-carboxylate 2-oxide (pH 7.4, 37°C) [Vasilieva 2015]; 0.000075 mM for cis-cyclipostin R (pH 7.4, 37°C) [Vasilieva 2015]
KM in Rattus norvegicus: 0.0034 mM for trioleoylglycerol (37°C, pH 7.0) [Shen 1998]; 0.0047 mM for cholesteryl oleate (37°C, pH 7.0) [Shen 1998]; 0.03 mM for dioleoylglycerol (37°C, pH 7.0) [Shen 1998]; 0.0022 mM for cholesteryl oleate [Shen 2000]; 0.033 mM for 1,2-dioleoylglycerol (37°C) [Fredrikson 1983]; 0.015 mM for cholesteryl oleate (wild-type enzyme) [Wang 2005]; 0.021 mM for cholesteryl oleate (DELTA666-683) [Wang 2005]; 0.024 mM for cholesteryl oleate (DELTA644-658) [Wang 2005]; 0.025 mM for cholesteryl oleate (DELTA657-664) [Wang 2005]; 0.268 mM for 4-nitrophenyl oleate (DELTA666-683) [Wang 2005]; 0.389 mM for 4-nitrophenyl oleate (DELTA644-658) [Wang 2005]; 0.427 mM for 4-nitrophenyl oleate (DELTA657-664) [Wang 2005]; 0.462 mM for 4-nitrophenyl oleate (wild-type enzyme) [Wang 2005]
Function in Rattus norvegicus: physiological function hormone-sensitive lipase regulates triglycerides breakdown under hormonal control. Left ventricle HSL activity against triglycerides is significantly elevated in intact rats supplemented with testosterone [Langfort 2010]; physiological function (acute exercise has an effect on lipolysis via coordination of hormone-sensitive lipase and scaffold proteins, i.e., perilipin A and comparative gene identification-58, i.e. CGI-58, in rat primary adipocyte leading to increased glycerol release immediately after exercise, overview) [Ogasawara 2010]
Localisation in Rattus norvegicus: cytosol [Shen 1998, Shen 2000]; cytosol (HSL can translocate from the cytosol to the lipid droplet surface upom protein kinase phosphorylation) [Osterlund 2001]; nucleus (HSL is located in the epithelial cells nuclei and in the cilia during proestrus and estrus but mainly in the nucleus during metestrus and diestrus) [Lobo 2009]

References:
[Yeaman 2004] Yeaman, S.J. Hormone-sensitive lipase - new roles for an old enzyme (2004), Biochem. J., 379, 11-22.
[Langfort 1998] Langfort, J.; Ploug, T.; Ihlemann, J.; Enevoldsen, L.H.; Stallknecht, B.; Saldo, M.; Kjaer, M.; Holm, C.; Galbo, H. Hormone-sensitive lipase (HSL) expression and regulation in skeletal muscle (1998), Adv. Exp. Med. Biol., 441, 219-228.
[Holm 1987] Holm, C.; Belfrage, P.; Fredrikson, G. Immunological evidence for the presence of hormone-sensitive lipase in rat tissues other than adipose tissue (1987), Biochem. Biophys. Res. Commun., 148, 99-105.
[Remaury 1995] Remaury, A.; Laurell, H.; Grober, J.; Reynisdottir, S.; Dauzats, M.; Holm, C.; Langin, D. Expression of hormone-sensitive lipase in the human colon adenocarcinoma cell line HT29 (1995), Biochem. Biophys. Res. Commun., 207, 175-182.
[Mairal 2002] Mairal, A.; Melaine, N.; Laurell, H.; Grober, J.; Holst, L.S.; Guillaudeux, T.; Holm, C.; Jegou, B.; Langin, D. Characterization of a novel testicular form of human hormone-sensitive lipase (2002), Biochem. Biophys. Res. Commun., 291, 286-290.
[Langfort 1999] Langfort, J.; Ploug, T.; Ihlemann, J.; Saldo, M.; Holm, C.; Galbo, H. Expression of hormone-sensitive lipase and its regulation by adrenaline in skeletal muscle (1999), Biochem. J., 340, 459-465.
[Pease 1999] Pease, R.J.; Wiggins, D.; Saggerson, E.D.; Tree, J.; Gibbons, G.F. Metabolic characteristics of a human hepatoma cell line stably transfected with hormone-sensitive lipase (1999), Biochem. J., 341, 453-460.
[Shen 1998] Shen, W.J.; Patel, S.; Natu, V.; Kraemer, F.B. Mutational analysis of structural features of rat hormone-sensitive lipase (1998), Biochemistry, 37, 8973-8979.
[Shen 2000] Shen, W.J.; Patel, S.; Hong, R.; Kraemer, F.B. Hormone-sensitive lipase functions as an oligomer (2000), Biochemistry, 39, 2392-2398.
[Ben Ali 2004] Ben Ali, Y.; Chahinian, H.; Petry, S.; Muller, G.; Carriere, F.; Verger, R.; Abousalham, A. Might the kinetic behavior of hormone-sensitive lipase reflect the absence of the lid domain? (2004), Biochemistry, 43, 9298-9306.
[Holm 1989] Holm, C.; Belfrage, P.; Fredrikson, G. Human adipose tissue hormone-sensitive lipase: identification and comparison with other species (1989), Biochim. Biophys. Acta, 1006, 193-197.
[Small 1991] Small, C.A.; Yeaman, S.J.; West, D.W.; Clegg, R.A. Cholesterol ester hydrolysis and hormone-sensitive lipase in lactating rat mammary tissue (1991), Biochim. Biophys. Acta, 1082, 251-254.
[Osterlund 2001] Osterlund, T. Structure-function relationships of hormone-sensitive lipase (2001), Eur. J. Biochem., 268, 1899-1907.
[Holm 1991] Holm, C.; Davis, R.C.; Fredrikson, G.; Belfrage, P.; Schotz, M.C. Expression of biologically active hormone-sensitive lipase in mammalian (COS) cells (1991), FEBS Lett., 285, 139-144.
[Fredrikson 1983] Fredrikson, G.; Belfrage, P. Positional specificity of hormone-sensitive lipase from rat adipose tissue (1983), J. Biol. Chem., 258, 14253-14256.
[Raclot 2001] Raclot, T.; Holm, C.; Langin, D. Fatty acid specificity of hormone-sensitive lipase: implication in the selective hydrolysis of triacylglycerols (2001), J. Lipid Res., 42, 2049-2057.
[Awad 1986] Awad, A.B.; Chattopadhyay, J.P.; J. Nutr. 116, 1095-1100 (1986) Effect of dietary saturated fatty acids on intracellular free fatty acids and kinetic properties of hormone-sensitive lipase of rat adipocytes
[Holm 1994] Holm, C.; Belfrage, P.; Osterlund, T.; Davis, R.C.; Schotz, M.C.; Langin, D. Hormone-sensitive lipase: structure, function, evolution and overproduction in insect cells using the baculovirus expression system (1994), Protein Eng., 7, 537-541.
[Wang 2005] Wang, J.; Shen, W.J.; Patel, S.; Harada, K.; Kraemer, F.B. Mutational analysis of the "regulatory module" of hormone-sensitive lipase (2005), Biochemistry, 44, 1953-1959.
[Chahinian 2005] Chahinian, H.; Ali, Y.B.; Abousalham, A.; Petry, S.; Mandrich, L.; Manco, G.; Canaan, S.; Sarda, L. Substrate specificity and kinetic properties of enzymes belonging to the hormone-sensitive lipase family: comparison with non-lipolytic and lipolytic carboxylesterases (2005), Biochim. Biophys. Acta, 1738, 29-36.
[De Jong 2004] De Jong, J.C.; Sorensen, L.G.; Tornqvist, H.; Jacobsen, P. Carbazates as potent inhibitors of hormone-sensitive lipase (2004), Bioorg. Med. Chem. Lett., 14, 1741-1744.
[O'Neill 2004] O'Neill, M.; Watt, M.J.; Heigenhauser, G.J.; Spriet, L.L. Effects of reduced free fatty acid availability on hormone-sensitive lipase activity in human skeletal muscle during aerobic exercise (2004), J. Appl. Physiol., 97, 1938-1945.
[Lindvall 2004] Lindvall, H.; Nevsten, P.; Stroem, K.; Wallenberg, R.; Sundler, F.; Langin, D.; Soerhede Winzell, M.; Holm, C. A novel hormone-sensitive lipase isoform expressed in pancreatic beta-cells (2004), J. Biol. Chem., 279, 3828-3836.
[Martin-Hidalgo 2005] Martin-Hidalgo, A.; Huerta, L.; Alvarez, N.; Alegria, G.; Del Val Toledo, M.; Herrera, E. Expression, activity, and localization of hormone-sensitive lipase in rat mammary gland during pregnancy and lactation (2005), J. Lipid Res., 46, 658-668.
[Ben Ali 2005] Ben Ali, Y.; Carriere, F.; Verger, R.; Petry, S.; Muller, G.; Abousalham, A. Continuous monitoring of cholesterol oleate hydrolysis by hormone-sensitive lipase and other cholesterol esterases (2005), J. Lipid Res., 46, 994-1000.
[Claus 2005] Claus, T.H.; Lowe, D.B.; Liang, Y.; Salhanick, A.I.; Lubeski, C.K.; Yang, L.; Lemoine, L.; Zhu, J.; Clairmont, K.B. Specific inhibition of hormone-sensitive lipase improves lipid profile while reducing plasma glucose (2005), J. Pharmacol. Exp. Ther., 315, 1396-1402.
[Roepstorff 2004] Roepstorff, C.; Vistisen, B.; Donsmark, M.; Nielsen, J.N.; Galbo, H.; Green, K.A.; Hardie, D.G.; Wojtaszewski, J.F.; Richter, E.A.; Kiens, B. Regulation of hormone-sensitive lipase activity and Ser563 and Ser565 phosphorylation in human skeletal muscle during exercise (2004), J. Physiol., 560, 551-562.
[Donsmark 2004] Donsmark, M.; Langfort, J.; Holm, C.; Ploug, T.; Galbo, H. Regulation and role of hormone-sensitive lipase in rat skeletal muscle (2004), Proc. Nutr. Soc., 63, 309-314.
[Roepstorff 2006] Roepstorff, C.; Donsmark, M.; Thiele, M.; Vistisen, B.; Stewart, G.; Vissing, K.; Schjerling, P.; Hardie, D.G.; Galbo, H.; Kiens, B. Sex differences in hormone-sensitive lipase expression, activity, and phosphorylation in skeletal muscle at rest and during exercise (2006), Am. J. Physiol. Endocrinol. Metab., 291, E1106-E1114.
[Ryden 2007] Ryden, M.; Jocken, J.; van Harmelen, V.; Dicker, A.; Hoffstedt, J.; Wiren, M.; Blomqvist, L.; Mairal, A.; Langin, D.; Blaak, E.; Arner, P. Comparative studies of the role of hormone-sensitive lipase and adipose triglyceride lipase in human fat cell lipolysis (2007), Am. J. Physiol. Endocrinol. Metab., 292, E1847-E1855.
[Aboulaich 2006] Aboulaich, N.; Ortegren, U.; Vener, A.V.; Stralfors, P. Association and insulin regulated translocation of hormone-sensitive lipase with PTRF (2006), Biochem. Biophys. Res. Commun., 350, 657-661.
[Palin 2007] Palin, S.L.; McTernan, P.G.; McGee, K.C.; Sturdee, D.W.; Barnett, A.H.; Kumar, S. Dydrogesterone and norethisterone regulate expression of lipoprotein lipase and hormone-sensitive lipase in human subcutaneous abdominal adipocytes (2007), Diabetes Obes. Metab., 9, 585-590.
[Helge 2006] Helge, J.W.; Biba, T.O.; Galbo, H.; Gaster, M.; Donsmark, M. Muscle triacylglycerol and hormone-sensitive lipase activity in untrained and trained human muscles (2006), Eur. J. Appl. Physiol., 97, 566-572.
[Smith 2007] Smith, A.J.; Thompson, B.R.; Sanders, M.A.; Bernlohr, D.A. Interaction of the adipocyte fatty acid-binding protein with the hormone-sensitive lipase: regulation by fatty acids and phosphorylation (2007), J. Biol. Chem., 282, 32424-32432.
[Fernandez 2008] Fernandez, C.; Hansson, O.; Nevsten, P.; Holm, C.; Klint, C. Hormone-sensitive lipase is necessary for normal mobilization of lipids during submaximal exercise (2008), Am. J. Physiol. Endocrinol. Metab., 295, E179-E186.
[Jocken 2008] Jocken, J.W.; Roepstorff, C.; Goossens, G.H.; van der Baan, P.; van Baak, M.; Saris, W.H.; Kiens, B.; Blaak, E.E. Hormone-sensitive lipase serine phosphorylation and glycerol exchange across skeletal muscle in lean and obese subjects: effect of beta-adrenergic stimulation (2008), Diabetes, 57, 1834-1841.
[Lobo 2009] Lobo, M.V.; Huerta, L.; Arenas, M.I.; Busto, R.; Lasuncion, M.A.; Martin-Hidalgo, A. Hormone-sensitive lipase expression and IHC localization in the rat ovary, oviduct, and uterus (2009), J. Histochem. Cytochem., 57, 51-60.
[Krintel 2008] Krintel, C.; Osmark, P.; Larsen, M.R.; Resjoe, S.; Logan, D.T.; Holm, C. Ser649 and Ser650 are the major determinants of protein kinase A-mediated activation of human hormone-sensitive lipase against lipid substrates (2008), PLoS ONE, 3, e3756.
[Minkkilä 2009] Minkkilä, A.; Savinainen, J.; Käsnänen, H.; Xhaard, H.; Nevalainen, T.; Laitinen, J.; Poso, A.; Leppänen, J.; Saario, S. Screening of various hormone-sensitive lipase inhibitors as endocannabinoid-hydrolyzing enzyme inhibitors (2009), ChemMedChem, 4, 1253-1259.
[Langfort 2010] Langfort, J.; Jagsz, S.; Dobrzyn, P.; Brzezinska, Z.; Klapcinska, B.; Galbo, H.; Gorski, J. Testosterone affects hormone-sensitive lipase (HSL) activity and lipid metabolism in the left ventricle (2010), Biochem. Biophys. Res. Commun., 399, 670-676.
[Ogasawara 2010] Ogasawara, J.; Nomura, S.; Rahman, N.; Sakurai, T.; Kizaki, T.; Izawa, T.; Ishida, H.; Haga, S.; Ohno, H. Hormone-sensitive lipase is critical mediators of acute exercise-induced regulation of lipolysis in rat adipocytes (2010), Biochem. Biophys. Res. Commun., 400, 134-139.
[Rodriguez 2010] Rodriguez, J.; Ben Ali, Y.; Abdelkafi, S.; Mendoza, L.; Leclaire, J.; Fotiadu, F.; Buono, G.; Carrière, F.; Abousalham, A. In vitro stereoselective hydrolysis of diacylglycerols by hormone-sensitive lipase (2010), Biochim. Biophys. Acta, 1801, 77-83.
[Tanigawa 2012] Tanigawa, K.; Degang, Y.; Kawashima, A.; Akama, T.; Yoshihara, A.; Ishido, Y.; Makino, M.; Ishii, N.; Suzuki, K. Essential role of hormone-sensitive lipase (HSL) in the maintenance of lipid storage in Mycobacterium leprae-infected macrophages (2012), Microb. Pathog., 52, 285-291.
[Vasilieva 2015] Vasilieva, E.; Dutta, S.; Malla, R.K.; Martin, B.P.; Spilling, C.D.; Dupureur, C.M. Rat hormone sensitive lipase inhibition by cyclipostins and their analogs (2015), Bioorg. Med. Chem., 23, 944-952 .
[Ogiyama 2017a] Ogiyama, T.; Yamaguchi, M.; Kurikawa, N.; Honzumi, S.; Yamamoto, Y.; Sugiyama, D.; Takakusa, H.; Inoue, S.I. Identification of a novel hormone sensitive lipase inhibitor with a reduced potential of reactive metabolites formation (2017), Bioorg. Med. Chem., 25, 2234-2243 .
[Ogiyama 2017b] Ogiyama, T.; Yamaguchi, M.; Kurikawa, N.; Honzumi, S.; Terayama, K.; Nagaoka, N.; Yamamoto, Y.; Kimura, T.; Sugiyama, D.; Inoue, S.I. Design, synthesis, and pharmacological evaluation of a novel series of hormone sensitive lipase inhibitor (2017), Bioorg. Med. Chem., 25, 4817-4828 .
[Whytock 2018] Whytock, K.L.; Shepherd, S.O.; Wagenmakers, A.J.M.; Strauss, J.A. Hormone-sensitive lipase preferentially redistributes to lipid droplets associated with perilipin-5 in human skeletal muscle during moderate-intensity exercise (2018), J. Physiol., 596, 2077-2090 .